A KEGG ortholog group

[Pathways]
PI3K-Akt signaling pathway (map04151)
Focal adhesion (map04510)
ECM-receptor interaction (map04512)
Integrin signaling (map04518)
Toxoplasmosis (map05145)
Amoebiasis (map05146)
Human papillomavirus infection (map05165)
Pathways in cancer (map05200)
Small cell lung cancer (map05222)

[Diseases]
Occipital cortical malformation (H02501)

Name of this ortholog: laminin, gamma 3
KEGG ortholog K06247
Symbol: LAMC3

[Genes in model organisms]
Homo sapiens (human): LAMC3
Mus musculus (house mouse): Lamc3
Rattus norvegicus (rat): Lamc3
Danio rerio (zebrafish): lamc3

[References]
Koch M et al. Characterization and expression of the laminin gamma3 chain: a novel, non-basement membrane-associated, laminin chain. J Cell Biol 145:605-18 (1999) doi:10.1083/jcb.145.3.605
Durbeej M. Laminins. Cell Tissue Res 339:259-68 (2010) doi:10.1007/s00441-009-0838-2
